CS/DS degradation

Organism: Homo sapiens
Source: Reactome R-HSA-2024101; GO: proteoglycan catabolic process (GO:0030167)

Parent pathway: Chondroitin sulfate/dermatan sulfate metabolism

Lysosomal degradation of glycoproteins is part of the cellular homeostasis of glycosylation (Winchester 2005). The steps outlined below describe the degradation of chondroitin sulfate and dermatan sulfate. Complete degradation of glycoproteins is required to avoid build up of glycosaminoglycan fragments which can cause lysosomal storage diseases. Complete degradation steps are not shown as they are repetitions of the main ones described here. The proteolysis of the core protein of the glycoprotein is not shown here.
References, PMID: 15647514

Steps in order:

Reaction 1: DSPG and CSPG translocate to the lysosome for degradation
As part of the natural turnover of GAGs, extracellular KSPGs translocate to the lysosome to be degraded. The translocation process is unsure but could be either endocytosis from outside the cell or autophagy from inside the cell (Winchester 2005).
Inputs: CSPGs,DSPGs [extracellular region]
Outputs: CSPGs,DSPGs [lysosomal lumen]
Where:
  CSPGs,DSPGs = any of CSPGs, DSPGs
  CSPGs = any of C4S-PGs, C6S-PGs, CSE-PGs, C2S6S-PG
  C4S-PGs = any of C4S-BCAN, C4S-BGN, C4S-CSPG4, C4S-CSPG5, C4S-DCN, _NCAN, C4S-VCAN
  C4S-BCAN: with O-xylosyl-L-serine
  C4S-BGN: with O-xylosyl-L-serine
  C4S-CSPG4: with O-xylosyl-L-serine
  C4S-CSPG5: with O-xylosyl-L-serine
  C4S-DCN: with O-xylosyl-L-serine
  _NCAN: with O-xylosyl-L-serine
  C4S-VCAN: with O-xylosyl-L-serine
  C6S-PGs = any of C6S-BCAN, C6S-BGN, C6S-CSPG4, C6S-CSPG5, C6S-DCN, _NCAN, C6S-VCAN
  C6S-BCAN: with O-xylosyl-L-serine
  C6S-BGN: with O-xylosyl-L-serine
  C6S-CSPG4: with O-xylosyl-L-serine
  C6S-CSPG5: with O-xylosyl-L-serine
  C6S-DCN: with O-xylosyl-L-serine
  C6S-VCAN: with O-xylosyl-L-serine
  CSE-PGs = any of CSE-BCAN, CSE-BGN, CSE-CSPG4, CSE-CSPG5, CSE-DCN, _NCAN, CSE-VCAN
  CSE-BCAN: with O-xylosyl-L-serine
  CSE-BGN: with O-xylosyl-L-serine
  CSE-CSPG4: with O-xylosyl-L-serine
  CSE-CSPG5: with O-xylosyl-L-serine
  CSE-DCN: with O-xylosyl-L-serine
  CSE-VCAN: with O-xylosyl-L-serine
  C2S6S-PG = any of C2S6S-BCAN, C2S6S-BGN, C2S6S-CSPG4, C2S6S-CSPG5, C2S6S-DCN, _NCAN, C2S6S-VCAN
  C2S6S-BCAN: with O-xylosyl-L-serine
  C2S6S-BGN: with O-xylosyl-L-serine
  C2S6S-CSPG4: with O-xylosyl-L-serine
  C2S6S-CSPG5: with O-xylosyl-L-serine
  C2S6S-DCN: with O-xylosyl-L-serine
  C2S6S-VCAN: with O-xylosyl-L-serine
  DSPGs = any of D2,4(S)2-PGs, D2,4,4(S)3-PGs, D4S-PGs, D4,6S-PGs
  D2,4(S)2-PGs = any of D2,4(S)2-BCAN, D2,4(S)2-BGN, D2,4(S)2-CSPG4, D2,4(S)2-CSPG5, D2,4(S)2-DCN, _NCAN, D2,4(S)2-VCAN
  D2,4(S)2-BCAN: with O-xylosyl-L-serine
  D2,4(S)2-BGN: with O-xylosyl-L-serine
  D2,4(S)2-CSPG4: with O-xylosyl-L-serine
  D2,4(S)2-CSPG5: with O-xylosyl-L-serine
  D2,4(S)2-DCN: with O-xylosyl-L-serine
  D2,4(S)2-VCAN: with O-xylosyl-L-serine
  D2,4,4(S)3-PGs = any of D2,4,4(S)3-BCAN, D2,4,4(S)3-BGN, D2,4,4(S)3-CSPG4, D2,4,4(S)3-CSPG5, D2,4,4(S)3-DCN, _NCAN, D2,4,4(S)3-VCAN
  D2,4,4(S)3-BCAN: with O-xylosyl-L-serine
  D2,4,4(S)3-BGN: with O-xylosyl-L-serine
  D2,4,4(S)3-CSPG4: with O-xylosyl-L-serine
  D2,4,4(S)3-CSPG5: with O-xylosyl-L-serine
  D2,4,4(S)3-DCN: with O-xylosyl-L-serine
  D2,4,4(S)3-VCAN: with O-xylosyl-L-serine
  D4S-PGs = any of D4S-BCAN(23-911), D4S-BGN, D4S-CSPG4, D4S-CSPG5, D4S-DCN, D4S-NCAN, D4S-VCAN
  D4S-BCAN(23-911): with O-xylosyl-L-serine
  D4S-BGN: with O-xylosyl-L-serine
  D4S-CSPG4: with O-xylosyl-L-serine
  D4S-CSPG5: with O-xylosyl-L-serine
  D4S-DCN: with O-xylosyl-L-serine
  D4S-NCAN: with O-xylosyl-L-serine
  D4S-VCAN: with O-xylosyl-L-serine
  D4,6S-PGs = any of D4,6S-BCAN, D4,6S-BGN, D4,6S-CSPG4, D4,6S-CSPG5, D4,6S-DCN, D4,6S-NCAN, D4,6S-VCAN
  D4,6S-BCAN: with O-xylosyl-L-serine
  D4,6S-BGN: with O-xylosyl-L-serine
  D4,6S-CSPG4: with O-xylosyl-L-serine
  D4,6S-CSPG5: with O-xylosyl-L-serine
  D4,6S-DCN: with O-xylosyl-L-serine
  D4,6S-NCAN: with O-xylosyl-L-serine
  D4,6S-VCAN: with O-xylosyl-L-serine
References, PMID: 15647514
Follows, from another pathway: CSPG is secreted (in CS-GAG biosynthesis); DSPGs are secreted (in DS-GAG biosynthesis)
Leads to: step 4, step 2

Reaction 2: CS is cleaved from its proteoglycan
Chondroitin sulfate (CS) is hydrolysed from its chondroitin sulfate proteoglycan (CSPG) by an unknown human beta-xylosidase. The reaction shown here is based on studies of a rabbit lysosomal enzyme fraction assay (Takagaki et al. 1988). CSPG can have many CS chains attached to it; this example shows the hydrolysis of one CS chain from CSPG.
Inputs: H2O + CSPGs
Outputs: CS/DS core proteins + C4S/C6S chains
Takes place in: lysosomal lumen
Catalyst: beta-xylosidase, hydrolase activity, acting on glycosyl bonds (EC 3.2)
Where:
  CS/DS core proteins = any of BCAN, BGN, CSPG4, CSPG5, DCN, NCAN, VCAN
  C4S/C6S chains = any of C4S chain, C6S chain
  C4S chain = beta-D-GalNAc-(1->4)-beta-D-GlcA-(1->3)-beta-D-GalNAc4S-(1->4)-beta-D-GlcA-(1->3)-beta-D-Gal-(1->3)-beta-D-Gal-(1->4)-beta-D-Xyl(3-)
  C6S chain = beta-D-GalNAc-(1->4)-beta-D-GlcA-(1->3)-beta-D-GalNAc6S-(1->4)-beta-D-GlcA-(1->3)-beta-D-Gal-(1->3)-beta-D-Gal-(1->4)-beta-D-Xyl(3-)
References, PMID: 3134052
Leads to: step 10, step 3

Reaction 3: ARSB hydrolyses C4S/C6S chains
Arylsulfatase B using calcium cofactor (ARSB:Ca2+) hydrolyses sulfate from N-acetylgalactosamine 4-sulfate (or 6-sulfate) units (GalNAc 4-sulfate or GalNAc 6-sulfate) within chondroitin sulfate (Gorham & Cantz 1978). The conversion to 3-oxoalanine (formylglycine, FGly) of a cysteine residue in eukaryotes, is critical for catalytic activity, based on similarity to the prototypical arylsulfatase ARSA (Chruszcz et al. 2003, Lukatela et al. 1998). Defects in ARSB are the cause of mucopolysaccharidosis type VI (MPSVI) (MIM:253200, also called Maroteaux-Lamy syndrome (Wicker et al. 1991). ARSB activity is defective in multiple sulfatase deficiency (MSD) (MIM:272200) (Schmidt et al. 1995).
Inputs: H2O + C4S/C6S chains
Outputs: Chondroitin chain + SO4(2-)
Takes place in: lysosomal lumen
Catalyst: ARSB:Ca2+, N-acetylgalactosamine-4-sulfatase activity (EC 3.1.6.12)
Where:
  Chondroitin chain = beta-D-GalNAc-(1->4)-beta-D-GlcA-(1->3)-beta-D-GalNAc-(1->4)-beta-D-GlcA-(1->3)-beta-D-Gal-(1->3)-beta-D-Gal-(1->4)-beta-D-Xyl(2-)
  SO4(2-) = sulfate
  ARSB:Ca2+ = complex of OxA-ARSB, Ca2+
  OxA-ARSB: with L-3-oxoalanine (Ser) at 91
References, PMID: 738706, 7628016, 9521684, 12888274
Leads to: step 10

Reaction 4: DS is cleaved from its proteoglycan
Dermatan sulfate (DS) is thought to be hydrolysed from its dermatan sulfate proteoglycan (DSPG) by an unknown human beta-xylosidase. The reaction shown here is based on studies of a rabbit lysosomal enzyme fraction assay (Takagaki et al. 1988). DSPG can have many DS chains attached to it; this example shows the hydrolysis of one DS chain from DSPG.
Inputs: H2O + D2,4,4(S)3-PGs
Outputs: CS/DS core proteins + ChEBI:63519 chain
Takes place in: lysosomal lumen
Catalyst: beta-xylosidase, hydrolase activity, acting on glycosyl bonds (EC 3.2)
Where:
  ChEBI:63519 chain = beta-D-GalNAc4S-(1->4)-beta-D-IdoA2S-(1->3)-beta-D-GalNAc4S-(1->4)-beta-D-GlcA-(1->3)-beta-D-Gal-(1->3)-beta-D-Gal-(1->4)-beta-D-Xyl(4-)
References, PMID: 3134052
Leads to: step 5

Reaction 5: ARSB hydrolyses DS
Arylsulfatase B (ARSB) hydrolyses sulfate from N-acetylgalactosamine 4-sulfate units within dermatan sulfate (DS; Gorham & Cantz 1978). The conversion to 3-oxoalanine (formylglycine, FGly) of a cysteine residue in eukaryotes, is critical for catalytic activity, based on similarity to the prototypical arylsulfatase ARSA (Chruszcz et al. 2003, Lukatela et al. 1998). Defects in ARSB are the cause of mucopolysaccharidosis type VI (MPSVI) (MIM:253200, also called Maroteaux-Lamy syndrome (Wicker et al. 1991). ARSB activity is defective in multiple sulfatase deficiency (MSD) (MIM:272200) (Schmidt et al. 1995).
Inputs: H2O + ChEBI:63519 chain
Outputs: ChEBI:63517 chain + SO4(2-)
Takes place in: lysosomal lumen
Catalyst: ARSB:Ca2+, N-acetylgalactosamine-4-sulfatase activity (EC 3.1.6.12)
Where:
  ChEBI:63517 chain = beta-D-GalNAc-(1->4)-beta-D-IdoA2S-(1->3)-beta-D-GalNAc4S-(1->4)-beta-D-GlcA-(1->3)-beta-D-Gal-(1->3)-beta-D-Gal-(1->4)-beta-D-Xyl(4-)
References, PMID: 738706, 7628016, 9521684, 12888274
Leads to: step 10, step 6

Reaction 6: IDS hydrolyses dermatan sulfate (Chebi:63517 chain)
Iduronate 2-sulfatase (IDS) hydrolyses 2-sulfate groups from L-iduronate 2-sulfate units of dermatan sulfate in the lysosome. Defects in IDS are the cause of mucopolysaccharidosis type II (MPSII, MIM:309900), also called Hunter syndrome (Wilson et al. 1990).
Inputs: H2O + ChEBI:63517 chain
Outputs: ChEBI:63516 chain + SO4(2-)
Takes place in: lysosomal lumen
Catalyst: IDS dimer, iduronate-2-sulfatase activity (EC 3.1.6.13)
Where:
  ChEBI:63516 chain = beta-D-GalNAc-(1->4)-beta-D-IdoA-(1->3)-beta-D-GalNAc4S-(1->4)-beta-D-GlcA-(1->3)-beta-D-Gal-(1->3)-beta-D-Gal-(1->4)-beta-D-Xyl(3-)
  IDS dimer = complex of 2 Ca2+, IDS(456-550), IDS(34-455)
References, PMID: 2122463
Leads to: step 8, step 7

Reaction 7: HEXA cleaves the terminal GalNAc from DS
Beta-hexosaminidase (HEX) cleaves the terminal N-acetyl glucosamine (GlcNAc) from glucosaminoglycans (GAGs) and any other molecules containing a terminal GlcNAc. There are two forms of HEX: HEXA and B. The A form is a trimer of the subunits alpha, beta A and beta B. The B form is a tetramer of 2 beta A and 2 beta B subunits (O'Dowd et al. 1988). Defects in the two subunits cause lysosomal storage diseases marked by the accumulation of GM2 gangliosides in neuronal cells.
Inputs: H2O + ChEBI:63516 chain
Outputs: GalNAc + IdoA-GalNAc(4S)-GlcA-Gal-Gal-Xyl
Takes place in: lysosomal lumen
Catalyst: bHEXA, beta-N-acetylhexosaminidase activity (EC 3.2.1.52)
Where:
  GalNAc = N-acetyl-D-galactosamine
  IdoA-GalNAc(4S)-GlcA-Gal-Gal-Xyl = beta-D-IdopA-(1->3)-beta-D-GalpNAc4S-(1->4)-beta-D-GlcpA-(1->3)-beta-D-Galp-(1->3)-beta-D-Galp-(1->4)-beta-D-Xylp
  bHEXA = complex of HEXA dimer, HEXB dimer
  HEXA dimer = complex of 2 Mature HEXA
  Mature HEXA = complex of HEXA(88-528) {L-cystine (cross-link) at 104}, HEXA(23-73) {L-cystine (cross-link) at 58}
  HEXB dimer = complex of 2 Mature HEXB
  Mature HEXB = complex of HEXB(50-107) {L-cystine (cross-link) at 93}, HEXB(122-311) {L-cystine (cross-link) at 137, L-cystine (cross-link) at 309}, HEXB(316-556) {L-cystine (cross-link) at 360}
References, PMID: 2971395
Leads to: step 9

Reaction 8: HEXB cleaves the terminal GalNAc from DS
Beta-hexosaminidase (HEX) cleaves the terminal N-acetyl glucosamine (GlcNAc) from glucosaminoglycans (GAGs) and any other molecules containing a terminal GlcNAc. There are two forms of HEX: HEXA and B. The A form is a trimer of the subunits alpha, beta A and beta B. The B form is a tetramer of 2 beta A and 2 beta B subunits (O'Dowd et al. 1988). Defects in the two subunits cause lysosomal storage diseases marked by the accumulation of GM2 gangliosides in neuronal cells.
Inputs: H2O + ChEBI:63516 chain
Outputs: GalNAc + IdoA-GalNAc(4S)-GlcA-Gal-Gal-Xyl
Takes place in: lysosomal lumen
Catalyst: bHEXB, beta-N-acetylhexosaminidase activity (EC 3.2.1.52)
Where:
  bHEXB = complex of 2 HEXB dimer
References, PMID: 2971395
Leads to: step 9

Reaction 9: IDUA hydrolyses the unsulfated alpha-L-iduronosidic link in DS
The lysosomal enzyme alpha-L-iduronidase (IDUA) hydrolyzes the nonreducing terminal iduronide glycosidic bond in heparan sulfate and dermatan sulfate (Scott et al. 1991). Defects in IDUA cause mucopolysaccharidosis type IH (MIM:607014, also called Hurler syndrome), mucopolysaccharidosis type IH/S (MIM:607015, also called HurlerScheie syndrome) and mucopolysaccharidosis type IS (MIM:607016, also called Scheie syndrome) (Scott et al. 1993).
Inputs: H2O + IdoA-GalNAc(4S)-GlcA-Gal-Gal-Xyl
Outputs: CHEBI:63868 chain + L-Iduronic acid
Takes place in: lysosomal lumen
Catalyst: IDUA, L-iduronidase activity (EC 3.2.1.76)
Where:
  CHEBI:63868 chain = beta-D-GalpNAc4S-(1->4)-beta-D-GlcpA-(1->3)-beta-D-Galp-(1->3)-beta-D-Galp-(1->4)-beta-D-Xylp
  L-Iduronic acid = aldehydo-L-iduronate
References, PMID: 1946389, 8213840

Reaction 10: HYAL1-4 hydrolyze chondroitin chains
Hyaluronidases (HYAL1,HYAL4) hydrolyze 1-4 linkages between GalNAc and D-glucuronate residues in chondroitin (or dermatan) (Kaneiwa et al., 2010). They also hydrolyze this linkage in hyaluronate, another glycosaminoglycan (GAG) composed of repeating disaccharide units but the only one which is non-sulfated (Frost et al. 1997). There are five human hyaluronidases (HYALs, endo-beta-acetyl-hexosaminidases), HYAL1-4, and PH-20 (Jedrzejas & Stern 2005). Mutations in HYAL1 can cause a form of mucopolysaccharidosis (MPS9, MIM:601492; Triggs-Raine et al., 1999).
Inputs: H2O + Chondroitin chains
Outputs: CS/HS precursor
Takes place in: lysosomal lumen
Catalyst: HYAL1-like proteins, hyalurononglucosaminidase activity (EC 3.2.1.35)
Where:
  Chondroitin chains = any of C4S chain, C6S chain, ChEBI:74393 chain, Chondroitin chain
  ChEBI:74393 chain = beta-D-GalNAc-(1->4)-beta-D-GlcA-(1->3)-beta-D-GalNAc4,6S2-(1->4)-beta-D-GlcA-(1->3)-beta-D-Gal-(1->3)-beta-D-Gal-(1->4)-beta-D-Xyl(4-)
  CS/HS precursor = beta-D-GlcpA-(1->3)-beta-D-Galp-(1->3)-beta-D-Galp-(1->4)-beta-D-Xylp(1-)
  HYAL1-like proteins = any of HYAL1, HYAL4, HYAL3
References, PMID: 9223416, 10339581, 19889881, 16104017

Reaction 11: GUSB tetramer hydrolyses CS/HS precursor
The tetrameric lysosomal enzyme beta-glucuronidase (GUSB) hydrolyses glucuronate from heparan or the linker chain (Oshima et al. 1987). L-aspartic acid is an inhibitor of enzyme activity (Kreamer et al. 2001). Mutations in GUSB can cause Mucopolysaccharidosis 7 (MPS7, aka Sly syndrome, MIM:253220; reviewed in Tomatsu et al., 2009).
Inputs: H2O + CS/HS precursor
Outputs: GlcA + linker chain(2)
Takes place in: lysosomal lumen
Catalyst: GUSB tetramer, beta-glucuronidase activity (EC 3.2.1.31)
Inhibitors (-): L-Asp
Where:
  GlcA = D-glucuronic acid
  linker chain(2) = (2S,3R,4S,5R,6R)-2-((2R,3S,4S,5R,6S)-3,5-Dihydroxy-2-(hydroxymethyl)-6-((3R,4R,5R,6R)-4,5,6-trihydroxyoxan-3-yl)oxyoxan-4-yl)oxy-6-(hydroxymethyl)oxane-3,4,5-triol
  GUSB tetramer = complex of 4 GUSB
  L-Asp = L-aspartate(1-)
References, PMID: 19224584, 3468507, 11568288
Follows, from another pathway: NAGLU hydrolyses heparan chain(2) (in HS-GAG degradation)
Leads to: step 12

Reaction 12: GLB1 hydrolyses linker chain(2)
Beta-galactosidase (GLB1) can cleave terminal galactose residues from the linker chain sequence of glycosaminoglycans (Asp et al. 1969). Defects in GLB1 causes the lysosomal storage diseases GM1 gangliosidosis (Yoshida et al. 1991) and Morquio syndrome B (Oshima et al. 1991).
Inputs: 2 H2O + linker chain(2)
Outputs: 2 alpha-D-galactose + D-xylose
Takes place in: lysosomal lumen
Catalyst: BGAL, beta-galactosidase activity (EC 3.2.1.23)
Where:
  D-xylose = aldehydo-D-xylose
  BGAL = any of GLB1 dimer, GLB1L, GLB1L2, GLB1L3
  GLB1 dimer = complex of 2 GLB1
References, PMID: 5822067, 1907800, 1928092

Participating genes (20): ARSB, BCAN, BGN, CSPG4, CSPG5, DCN, GLB1, GLB1L, GLB1L2, GLB1L3, GUSB, HEXA, HEXB, HYAL1, HYAL3, HYAL4, IDS, IDUA, NCAN, VCAN